Biosynthesis of melanin in Streptomyces avermitilis

Organism: Streptomyces avermitilis (NCBI taxon 33903)
Biosynthetic class: other
Locus: AB070939.1
Annotation: completeness unknown, quality questionable.

Compounds
- melanin: C18H10N2O4, 318.0641 Da; SMILES CC1=C2C3=C(C4=CNC5=C(C(=O)C(=O)C(=C45)C3=CN2)C)C(=O)C1=O; database ids pubchem:6325610

Genes, in cluster order
- BAB69180.1: putative secreted protein
- melC1_ (BAB69181.1): putative tyrosinase co-factor protein. predicted role: biosynthetic; domains melC
- melC2_ (BAB69182.1): putative tyrosinase
- BAB69183.1: possible ATP-binding protein
- BAB69184.1: putative ATP-binding membrane protein

References: PMID 11572948